C1c-C5a:*-*:C1b+C5a+O1a-C1b+C1c+O5a; C5a-C1c:*-*:C1c+C6a+O5a-C5a+C6a+O1a
KEGG reaction class RC03487 (atom-type changes at the reaction centre, the different atoms and the matched atoms)

Substrate-product pairs:
  3-Dehydro-L-threonate / 2-Dehydro-D-erythronate
  3-Dehydro-L-erythronate / 2-Dehydro-L-erythronate

Reactions:
  2-Dehydro-L-erythronate <=> 3-Dehydro-L-erythronate (R11721)
  2-Dehydro-D-erythronate <=> 3-Dehydro-L-threonate (R11722)

Orthologs:
  2-dehydrotetronate isomerase [EC:5.3.1.35] (K22131)
